A biosynthetic gene cluster
Organism: Chitinophaga eiseniae (NCBI taxon 634771)
Biosynthetic class: NRPS, Type I
Locus: FUWZ01000001.1, positions 2193918-2217539
Annotation: completeness unknown, quality questionable.

Genes, in cluster order
- SAMN04488128_1011791 (SJZ83658.1; 689 aa, + strand): acyl-homoserine-lactone acylase
- SAMN04488128_1011792 (SJZ83675.1; 6142 aa, + strand): non-ribosomal peptide synthase domain TIGR01720/amino acid adenylation domain-containing protein/thioester reductase domain-containing protein. predicted role: biosynthetic; domain order Condensation_Starter - AMP-binding - PCP - Epimerization - TIGR01720 - Condensation_DCL - AMP-binding - PCP - Condensation_LCL - AMP-binding - PCP - Condensation_LCL - AMP-binding - PCP - Condensation_LCL - AMP-binding - PCP - TD
- SAMN04488128_1011793 (SJZ83766.1; 110 aa, - strand): hypothetical protein
- SAMN04488128_1011794 (SJZ83790.1; 182 aa, + strand): RNA polymerase sigma-70 factor, ECF subfamily. predicted role: regulatory
- SAMN04488128_1011795 (SJZ83816.1; 316 aa, + strand): ferric-dicitrate binding protein FerR, regulates iron transport through sigma-19

References: PMID 35262340, doi:10.1021/acschembio.1c00861

This cluster makes pentacitidin A, pentacitidin B (MIBiG BGC0002660).

Compounds
- pentacitidin A: C36H53N7O6, 679.8600 Da; class Linear; SMILES [H]C(C(NC([C@H]1CCCN1C([C@@H](NC([C@@H](NC([C@@H](CC2=CNC=N2)NC(CC(C)C)=O)=O)[C@H](CC)C)=O)C(C)C)=O)=O)CC3=CC=CC=C3)=O; structure evidence: NMR [doi:10.1021/acschembio.1c00861]
- pentacitidin B: C39H51N7O6, 713.8800 Da; SMILES [H]C(C(NC([C@H]1CCCN1C([C@@H](NC([C@@H](NC([C@@H](CC2=CNC=N2)NC(CC3=CC=CC=C3)=O)=O)[C@H](CC)C)=O)C(C)C)=O)=O)CC4=CC=CC=C4)=O; structure evidence: NMR [doi:10.1021/acschembio.1c00861]